TRNA-queuosine biosynthesis in Cupriavidus metallidurans (strain ATCC 43123 / DSM 2839 / NBRC 102507 / CH34) (Ralstonia metallidurans)

Class: tRNA modification

Member: S-adenosylmethionine:tRNA ribosyltransferase-isomerase, gene queA (Rmet_2943), UniProt Q1LJ60, EC 2.4.99.17
  7-aminomethyl-7-carbaguanosine(34) in tRNA + S-adenosyl-L-methionine = epoxyqueuosine(34) in tRNA + adenine + L-methionine + 2 H(+) [RHEA:32155]
  Location: Cytoplasm
  Function: Transfers and isomerizes the ribose moiety from AdoMet to the 7-aminomethyl group of 7-deazaguanine (preQ1-tRNA) to give epoxyqueuosine (oQ-tRNA).
  Evidence for the pathway: by sequence model
Member: NADPH-dependent 7-cyano-7-deazaguanine reductase, gene queF (Rmet_0353), UniProt Q1LRI7, EC 1.7.1.13
  7-aminomethyl-7-carbaguanine + 2 NADP(+) = 7-cyano-7-carbaguanine + 2 NADPH + 3 H(+) [RHEA:13409]
  Location: Cytoplasm
  Function: Catalyzes the NADPH-dependent reduction of 7-cyano-7-deazaguanine (preQ0) to 7-aminomethyl-7-deazaguanine (preQ1).
  Evidence for the pathway: by sequence model
Member: Queuine tRNA-ribosyltransferase, gene tgt (Rmet_2944), UniProt Q1LJ59, EC 2.4.2.29
  7-aminomethyl-7-carbaguanine + guanosine(34) in tRNA = 7-aminomethyl-7-carbaguanosine(34) in tRNA + guanine [RHEA:24104]
  Cofactors: Zn(2+)
  Evidence for the pathway: by sequence model
